ADCY9: pathway-derived functional interactions
Reactome functional interaction network. Organism: Homo sapiens.

- ADCY9 acts on [catalysis] PRKACA, PRKACB, PRKACG, PRKAR1A, PRKAR1B, PRKAR2A, PRKAR2B.
- ADCY9 acts on and is acted on by [activation, catalysis, same complex, shared input] GNAL.
- ADCY9 inhibits (-) and is acted on by [activation, catalysis, inhibition, same complex, shared input] GNAS.
- ADCY9 is acted on by [activation, same complex, same reaction, shared input] GNAZ.
- ADCY9 is acted on by [activation] EDN1, EDNRA, PRKCE.
- ADCY9 is functionally linked, without direction, to [activation, inhibition, same complex, same reaction, shared input] GNAI1, GNAI2, GNAI3.
- ADCY9 is functionally linked, without direction, to [activation, inhibition] GNAO1.
- ADCY9 is functionally linked, without direction, to [same complex, same reaction, shared input] GNAT3.
- ADCY9 is functionally linked, without direction, to [same reaction] ADCY1, ADCY2, ADCY3, ADCY4, ADCY5, ADCY6, ADCY7, ADCY8, CALM3.